Organism: Homo sapiens

Regulation collected from pathway and interaction resources:
1. CSNK2A1 (Casein kinase II subunit alpha) acts on [this gene product] [HPRD, PhosphoNetworks, PhosphoPoint, PhosphoSite, SIGNOR, iPTMnet, phosphoELM; PMID 7598724, 9030586]
2. MAPK14 (Mitogen-activated protein kinase 14) acts on [this gene product] [HPRD, PhosphoPoint, SPIKE; PMID 8798479, 16189514]
3. PRKACA (cAMP-dependent protein kinase catalytic subunit alpha) activates [this gene product] [HPRD, PhosphoPoint, PhosphoSite, SIGNOR, iPTMnet, phosphoELM; PMID 9030586, 32123210]
4. MAPK1 (Mitogen-activated protein kinase 1) activates [this gene product] [HPRD, PhosphoPoint, Wang; PMID 8639570]
5. MAPK3 (Mitogen-activated protein kinase 3) acts on [this gene product] [HPRD, PhosphoPoint; PMID 8639570]
6. PRKCA (Protein kinase C alpha type) acts on [this gene product] [HPRD, PhosphoPoint, PhosphoSite, SIGNOR, iPTMnet, phosphoELM; PMID 9030586]
7. RPS6KA1 (Ribosomal protein S6 kinase alpha-1) acts on [this gene product] [HPRD, HPRD-phos, PhosphoPoint, PhosphoSite, iPTMnet, phosphoELM; PMID 9030586]
8. RPS6KA2 (Ribosomal protein S6 kinase alpha-2) acts on [this gene product] [HPRD, PhosphoPoint, PhosphoSite, phosphoELM; PMID 9030586]
9. RPS6KA3 (Ribosomal protein S6 kinase alpha-3) acts on [this gene product] [HPRD, PhosphoPoint, PhosphoSite, phosphoELM; PMID 9030586]
10. Signalling regulators without a cited paper, each acts on [this gene product]: PRKX, PRKY, RPS6KA4, RPS6KA5, RPS6KA6, RSKR [HPRD, PhosphoSite, phosphoELM]
11. FOXP3 (Forkhead box protein P3) regulates transcription of [this gene product] [HTRIdb; PMID 20554955]
12. Phosphorylation at Thr27 by PRKCA [SIGNOR; PMID 9030586]; PRKACA [HPRD, KEA, PhosphoSite, SIGNOR, phosphoELM; PMID 9030586]; RPS6KA1 [HPRD, KEA, PhosphoSite, phosphoELM; PMID 9030586]; RPS6KA3 [HPRD, KEA, PhosphoSite, phosphoELM; PMID 9030586]; RPS6KA2 [HPRD, KEA, PhosphoSite, phosphoELM; PMID 9030586]; PRKX [HPRD, PhosphoSite, phosphoELM]; PRKY [HPRD, PhosphoSite, phosphoELM]; RPS6KA5 [HPRD, PhosphoSite, phosphoELM]; RPS6KA4 [HPRD, PhosphoSite, phosphoELM]; RPS6KA6 [HPRD, PhosphoSite, phosphoELM]; RSKR [HPRD, PhosphoSite, phosphoELM]
13. Phosphorylation at Ser53 by CSNK2A1 [HPRD, KEA, PhosphoNetworks, PhosphoSite, SIGNOR, phosphoELM; PMID 7598724, 9030586]; PRKCA [SIGNOR; PMID 9030586]
14. Phosphorylation at Ser72 by PRKCA [HPRD, KEA, PhosphoSite, SIGNOR, phosphoELM; PMID 9030586]
15. Phosphorylation at Ser83 by PRKACA [HPRD, KEA, PhosphoSite, SIGNOR, phosphoELM; PMID 9030586]; PRKX [HPRD, PhosphoSite, phosphoELM]; PRKY [HPRD, PhosphoSite, phosphoELM]

Intercellular roles and location: intracellular, ligand

Target: GMFB
Identifier: P60983
Protein name: Glia maturation factor beta